Reaction: Pyruvate + Glyceraldehyde 3-phosphate <-> 5-(2-Hydroxyethyl)-4-methylthiazole (SABIO-RK)